ADD2 (adducin 2)
Homo sapiens, PhosphoSitePlus regulatory sites

Protein type: Cytoskeletal; Motility/polarity/chemotaxis
UniProt: P35612

Modified sites with a known effect (7):
- Y489 phosphorylation: PNQFVPLyTDPQEVL | function: intracellular localization | PMID 16765915
- S600 phosphorylation: PAKSAPAsPVQSPAK | process: cell growth, induced; cytoskeletal reorganization | PMID 21606488
- S613 phosphorylation: AKEAETKsPLVSPSK | function: phosphorylation | process: cell growth, induced; cytoskeletal reorganization | PMID 21606488
- S693 phosphorylation: SVTSGPMsPEGSPSK | function: phosphorylation | note: CDK5 primes sites for phosphorylation by GSK3B | PMID 21606488
- S697 phosphorylation: GPMSPEGsPSKSPSK | process: cell growth, induced; cytoskeletal reorganization | PMID 21606488
- S713 phosphorylation: KKKFRTPsFLKKSKK | function: protein degradation; intracellular localization; phosphorylation | process: cytoskeletal reorganization | PMID 16116087; 26639316; 9679146
- S726 phosphorylation: KKKEKVEs_______ | function: protein degradation; intracellular localization | process: cytoskeletal reorganization | PMID 16116087; 9679146
